Oxidative damage response
Homo sapiens pathway, WikiPathways WP3941
This pathway was inferred from Mus musculus pathway "Oxidative Damage", WP1496 revision 90169, with a 97.0% conversion rate.
Classified as: oxidative stress response pathway

This pathway shows how tissue is damaged when oxygen levels are not balanced and become too high.


Proteins on this pathway have targeted assays available via the CPTAC Assay Portal.

How the pathway is wired (the order is not curated; it follows the arrows of the diagram):
1. [Oxidative stress] -> ROS
2. ROS -> Adaptive response in liver (dashed line)
3. ROS -| GSH
4. Adaptive response in liver -> (CDKN1C, CDKN1A, CDKN1B) (dashed line)
5. GSH -| ROS
6. ROS -> (Cyct, CYCS) (dashed line)
7. (Cyct, CYCS) -> (APAF1, CASP9) (promoted by BAD; inhibited by BCL2)
8. (APAF1, CASP9) -> CASP3
9. CASP3 -> [Apoptosis]
10. CASP3 -> Proteasome
11. [Apoptosis] -> Formation of apoptotic bodies
12. Formation of apoptotic bodies -> Complement activation (dashed line)
13. Formation of apoptotic bodies -> C5a (dashed line)
14. Proteasome -> Nf-kB pathway
15. Nf-kB pathway -> Cell survival
16. Stress -> CDC42 (dashed line)
17. Stress -> ROS (dashed line)
18. Stress -> (Cyct, CYCS) (dashed line)
19. CDC42 -> MAP3K9
20. MAP3K9 -> MAP2K4
21. MAP2K4 -> (MAPK13, NFKBIE, MAPK10)
22. (MAPK13, NFKBIE, MAPK10) -> [Apoptosis]
23. TNF -> TNFRSF1B (promoted by Stress)
24. TNK2 -> CDC42 (dashed line)
25. TRAF6 is linked to TDP2
26. TRAF6 -> MAP3K1
27. TDP2 -| NFKB1
28. MAP3K1 -> MAP2K4
29. BAG4 -> BCL2 (dashed line)
30. BAK1 -| BCL2
31. PCNA is linked to GADD45A
32. PCNA -> [DNA replication]
33. GADD45A is linked to (CDKN1C, CDKN1A, CDKN1B)
34. [DNA replication] -> Liver regeneration
35. (C1QC, C1QB, C1S, C1R, C1QA) -> (C4B, C2)
36. (C4B, C2) -> C3-convertase
37. (C4B, C2) -> (C5AR1, C3AR1) (with C5, C3-convertase; dashed line)
38. C3-convertase -> C5
39. C5 -> Cell lysis and clearance (dashed line)
40. (C5AR1, C3AR1) -> Muscle contraction Chemotaxis Phagocyte recruitment Inflammation, etc.
41. CR2 is linked to C3-convertase

Also drawn, without a connecting line: (TRAF3, TRAF2, TRAF1)

Members (40): PCNA, C1QC, CDKN1C, C1QB, C5AR1, TNFRSF1B, C5, TRAF3, BCL2, CR2, BAD, APAF1, MAP3K9, MAPK13, CDC42, TRAF2, C4B, CDKN1A, C1S, C1R, TDP2, CYCS, TNK2, C3AR1, MAP2K4, BAG4, C2, CDKN1B, TRAF1, NFKBIE, NFKB1, TNF, GADD45A, MAP3K1, MAPK10, TRAF6, C1QA, CASP3, BAK1, CASP9

Linked pathways: Oxidative stress; DNA replication; Apoptosis
Diagram labels: Legend; Mitochondrial pathway; (classical pathway); C4b/2a; Membrane lysis complex; C3b; C4a; C3a; C3b/4b, C3b, C3d
Notes on components:
- CYCS: Rel,Nup93,Nrf1,Them2,Syap1,Zfp259,2700059L22Rik,,Cotl1
- MAP2K4: Xbp1,Mapk10,Klhl8,Mapk10
- MAPK10: Map2k4,Nlk,Fos,Fzd7,Jund1,ORF19,Map2k4,Dhodh,Map3k7,Dvl3,Eda,Rac1,Jup,Mllt4,Mink1,Myef2,Dusp10,Rala,Etv6,Frk,Wee1,Rexo1